Id3: innate immunity interactions
Curated in InnateDB. Organism: Mus musculus.

- Id3 interacts with Prdm1 (physical association; Id3 dna). chromatin immunoprecipitation assay, T cell, spleen, PMID 24120360